Organisms with evidence: Salmonella enterica subsp. enterica serovar Typhi, Yersinia sp. EA015, Escherichia coli str. K-12 substr. MG1655, Pseudomonas putida F1, Clostridium acetobutylicum ATCC 824, Salmonella enterica subsp. enterica serovar Typhimurium str. LT2, Chlamydomonas reinhardtii, Pseudomonas sp. CF600, Bilophila wadsworthia
Source: MetaCyc
The source copy stores no step order; order and directions below are inferred from shared metabolites.

Reaction steps:
1. 2-deoxy-D-ribose + ATP => 2-deoxy-D-ribose 5-phosphate + ADP + H+ (EC 2.7.1.229)
   enzyme: deoxyribokinase [Salmonella enterica], encoded by deoK (Q8XGW5); cofactors: Mg2+
2. 2-deoxy-D-ribose 5-phosphate <=> D-glyceraldehyde 3-phosphate + acetaldehyde (EC 4.1.2.4)
   enzyme: deoxyribose-phosphate aldolase [Yersinia sp. EA015], encoded by deoC (C0LSK9)
   enzyme: deoxyribose-phosphate aldolase [Escherichia coli], encoded by deoC (b4381); inhibited by 1-octanol, 1-propanal, chloral hydrate; located in cytosol
3. acetaldehyde + coenzyme A + NAD+ <=> acetyl-CoA + NADH + H+ (EC 1.2.1.10)
   enzyme: acylating aldehyde dehydrogenase [Pseudomonas putida], encoded by todI (Q51949)
   enzyme: acetaldehyde dehydrogenase [Clostridium acetobutylicum], encoded by adhE (CA_P0162)
   enzyme: acetaldehyde dehydrogenase [Escherichia coli], encoded by adhE (b1241); cofactors: Fe2+; activated by a thiol, 3-pyridinecarboxaldehyde adenine dinucleotide, NAD+; inhibited by AMP (competitive), guaiacol, ADP-D-ribose, benzaldehyde (competitive), AMP; located in cytosol
   enzyme: acetaldehyde dehydrogenase (acetylating) [Salmonella enterica], encoded by eutE (STM2463)
   enzyme: acetaldehyde dehydrogenase (acetylating) [Escherichia coli], encoded by mhpF (b0351); inhibited by acetaldehyde (competitive); located in cytosol
   enzyme: acetaldehyde dehydrogenase [Chlamydomonas reinhardtii], encoded by ADH1 (A8JI07); located in chloroplast
   enzyme: acetaldehyde dehydrogenase [Escherichia coli], encoded by eutE (b2455); located in cytosol
   enzyme: acetaldehyde dehydrogenase, gene not recorded
   enzyme: aldehyde dehydrogenase, gene not recorded
   enzyme: acetaldehyde dehydrogenase (acylating) [Pseudomonas sp. CF600], encoded by dmpF (Q52060)
   enzyme: acetaldehyde dehydrogenase (acetylating) [Bilophila wadsworthia], encoded by adhE (HMPREF0179_00640)
   enzyme: acetaldehyde dehydrogenase [Pseudomonas putida], encoded by cmtH

Genes (9): deoK, deoC, todI, adhE, eutE, mhpF, ADH1, dmpF, cmtH

The pathway described above is: 2-deoxy-D-ribose degradation I

Identifier: PWY-8060
Synonyms: deoxyribose degradation I
Pathway class: 2-Deoxy-D-ribose Degradation
Expected taxonomic range: Bacteria
Key reactions: deoxyribokinase
